Data on one enzyme class from the literature (BRENDA) (part 1 of 2)
Reaction: L-glutamine + phenylpyruvate = 2-Oxoglutaramate + L-phenylalanine

Makar, T.K.; Nedergaard, M.; Preuss, A.; Hertz, L.; Cooper, A.J.L. Glutamine transaminase K and omega-amidase activities in primary cultures of astrocytes and neurons and in embryonic chick forebrain: marked induction of brain glutamine transaminase K at time of hatching (1994), J. Neurochem., 62, 1983-1988.
Organisms: Gallus gallus, Homo sapiens, Mus musculus, Rattus norvegicus
Natural substrates and products: L-glutamine + phenylpyruvate <=> 2-oxoglutaramate + L-phenylalanine [Rattus norvegicus]; L-glutamine + phenylpyruvate <=> 2-oxoglutaramate + L-phenylalanine (involved in glutamine cycling in astrocytes) [Gallus gallus]
Substrates and products: L-phenylalanine + 4-(methylsulfanyl)-2-oxobutanoate <=> phenylpyruvate + L-methionine [Gallus gallus, Rattus norvegicus]
Localisation: cytosol [Gallus gallus, Rattus norvegicus]; mitochondrion [Rattus norvegicus]
Source tissue: astrocyte [Gallus gallus, Mus musculus, Rattus norvegicus]; brain [Gallus gallus, Mus musculus, Homo sapiens, Rattus norvegicus]; embryo [Gallus gallus]; neuron [Gallus gallus, Mus musculus, Rattus norvegicus]

Malherbe, P.; Alberati-Giani, D.; Koehler, C.; Cesura, A.M. Identification of a mitochondrial form of kynurenine aminotransferase/glutamine transaminase K from rat brain (1995), FEBS Lett., 367, 141-144.
Organisms: Rattus norvegicus
Substrates and products: cysteine S-conjugate beta-lyase activity, identical with kynurenine pyruvate aminotransferase
Localisation: cytosol; mitochondrion
Source tissue: brain
Cloning: cDNA clone encoding KAT/GTK, transfection of HEK-293 cells

Mosca, M.; Croci, C.; Mostardini, M.; Breton, J.; Malyszko, J.; Avanzi, N.; Toma, S.; Benatti, L.; Gatti, S. Tissue expression and translational control of rat kynurenine aminotransferase/glutamine transaminase K mRNAs (2003), Biochim. Biophys. Acta, 1628, 1-10.
Organisms: Rattus norvegicus
Natural substrates and products: L-glutamine + phenylpyruvate <=> 2-oxoglutaramate + L-phenylalanine
Localisation: cytosol; mitochondrion
Source tissue: kidney

Cooper, A.J.L.; Meister, A. Isolation and properties of a new glutamine transaminase form rat kidney (1974), J. Biol. Chem., 249, 2554-2561.
Organisms: Rattus norvegicus, Rattus norvegicus Sprague-Dawley
Substrates and products: 4-cyano-L-alpha-aminobutyrate + glyoxylate <=> 4-cyano-2-oxobutanoate + glycine [Rattus norvegicus]; 4-cyano-L-alpha-aminobutyrate + phenylpyruvate <=> 4-cyano-2-oxobutanoate + L-phenylalanine [Rattus norvegicus]; albizziin + glyoxylate <=> 3-carbamido-2-oxopropanoate + glycine [Rattus norvegicus]; DL-homoserine + glyoxylate <=> 4-hydroxy-2-oxobutanoate + glycine [Rattus norvegicus]; DL-homoserine + phenylpyruvate <=> 4-hydroxy-2-oxobutanoate + phenylalanine [Rattus norvegicus]; L-cysteine + glyoxylate <=> 3-mercapto-2-oxopropanoate + glycine [Rattus norvegicus]; L-cysteine + phenylpyruvate <=> 3-mercapto-2-oxopropanoate + L-phenylalanine [Rattus norvegicus]; L-ethionine + glyoxylate <=> 4-ethylsulfanyl-2-oxobutanoate + glycine [Rattus norvegicus]; L-ethionine + phenylpyruvate <=> 4-ethylsulfanyl-2-oxobutanoate + L-phenylalanine [Rattus norvegicus]; L-gamma-glutamylhydrazone of glyoxylate + glyoxylate <=> ? [Rattus norvegicus]; L-gamma-glutamylhydrazone of glyoxylate + phenylpyruvate <=> ? [Rattus norvegicus]; L-gamma-glutamylhydrazone of phenylpyruvate + glyoxylate <=> ? [Rattus norvegicus]; L-gamma-glutamylhydrazone of phenylpyruvate + phenylpyruvate <=> ? [Rattus norvegicus]; L-glutamic acid-gamma-methyl ester + glyoxylate <=> 2-oxo-pentandioate-5-methyl ester + glycine (liver enzyme L) [Rattus norvegicus]; L-glutamic acid-gamma-methyl ester + phenylpyruvate <=> 2-oxo-pentandioate-5-methyl ester + L-phenylalanine (liver enzyme L) [Rattus norvegicus]; L-glutamine + 2-oxobutyrate <=> 2-oxoglutaramate + 2-aminobutanoate [Rattus norvegicus]; L-glutamine + 2-oxoglutaramate <=> 2-oxoglutaramate + L-glutamine [Rattus norvegicus]; L-glutamine + 2-oxoglutarate <=> 2-oxoglutaramate + L-glutamate [Rattus norvegicus]; L-glutamine + 2-oxovalerate <=> 2-oxoglutaramate + L-norvaline [Rattus norvegicus]; L-glutamine + 3-hydroxypyruvate <=> 2-oxoglutaramate + L-serine [Rattus norvegicus]; L-glutamine + alpha-keto-delta-carbamidovalerate <=> 2-oxoglutaramate + L-arginine [Rattus norvegicus]; L-glutamine + alpha-keto-n-caproate <=> 2-oxoglutaramate + L-norleucine [Rattus norvegicus]; L-glutamine + alpha-ketoisocaproate <=> 2-oxoglutaramate + L-leucine [Rattus norvegicus]; L-glutamine + alpha-ketoisovalerate <=> 2-oxoglutaramate + L-valine [Rattus norvegicus]; L-glutamine + glyoxylate <=> 2-oxoglutaramate + glycine (isozyme L highly active, isozyme K relatively little activity toward glyoxylate) [Rattus norvegicus]; L-glutamine + oxaloacetate <=> 2-oxoglutaramate + L-aspartate [Rattus norvegicus]; L-glutamine + p-hydroxyphenylpyruvate <=> 2-oxoglutaramate + L-tyrosine [Rattus norvegicus]; L-glutamine + phenylpyruvate <=> 2-oxoglutaramate + L-phenylalanine [Rattus norvegicus]; L-glutamine + pyruvate <=> 2-oxoglutaramate + L-alanine (isozyme L highly active, isozyme K relatively little activity toward pyruvate) [Rattus norvegicus]; L-glutamylmethylamide + glyoxylate <=> 2-oxoglutarate-5-methylamide + glycine (liver enzyme L) [Rattus norvegicus]; L-glutamylmethylamide + phenylpyruvate <=> 2-oxoglutarate-5-methylamide + L-phenylalanine [Rattus norvegicus]; L-histidine + pyruvate <=> 3-(1H-imidazol-4-yl)-2-oxopropanoate + L-alanine (poor substrates) [Rattus norvegicus]; L-methionine + 2-oxoglutaramate <=> L-glutamine + 4-methylsulfanyl-2-oxobutanoate (isozymes L and K highly active) [Rattus norvegicus]; L-methionine + glyoxylate <=> 4-methylsulfanyl-2-oxobutanoate + glycine [Rattus norvegicus]; L-methionine + phenylpyruvate <=> 4-methylsulfanyl-2-oxobutanoate + L-phenylalanine [Rattus norvegicus]; L-methionine sulfone + glyoxylate <=> 4-methylsulfonyl-2-oxobutanoate + glycine [Rattus norvegicus]; L-methionine sulfone + phenylpyruvate <=> 4-methylsulfonyl-2-oxobutanoate + L-phenylalanine [Rattus norvegicus]; L-methionine-SR-sulfoxide + glyoxylate <=> 4-methylsulfinyl-2-oxobutanoate + glycine [Rattus norvegicus]; L-methionine-SR-sulfoxide + phenylpyruvate <=> 4-methylsulfinyl-2-oxobutanoate + L-phenylalanine [Rattus norvegicus]
Substrates and products: L-methionine-SR-sulfoximine + glyoxylate <=> 4-methylsulfanyl-2-oxobutanoate-SR-sulfoximine + glycine [Rattus norvegicus]; L-methionine-SR-sulfoximine + phenylpyruvate <=> 4-methylsulfanyl-2-oxobutanoate-SR-sulfoximine + L-phenylalanine [Rattus norvegicus]; L-phenylalanine + 2-oxoglutaramate <=> phenylpyruvate + L-glutamine [Rattus norvegicus]; L-phenylalanine + 4-(methylsulfanyl)-2-oxobutanoate <=> phenylpyruvate + L-methionine [Rattus norvegicus]; L-phenylalanine + 4-methylsulfanyl-2-oxobutanoate <=> phenylpyruvate + L-methionine (isozyme K very active toward phenylalanine) [Rattus norvegicus]; L-phenylalanine + alpha-keto-n-caproate <=> phenylpyruvate + L-norleucine [Rattus norvegicus]; L-phenylalanine + alpha-keto-n-valerate <=> phenylpyruvate + L-norvaline [Rattus norvegicus]; L-phenylalanine + alpha-ketobutyrate <=> phenylpyruvate + 2-aminobutyrate [Rattus norvegicus]; L-phenylalanine + glyoxylate <=> phenylpyruvate + glycine [Rattus norvegicus]; L-phenylalanine + pyruvate <=> phenylpyruvate + L-alanine [Rattus norvegicus]; L-tyrosine + 2-oxoglutaramate <=> 3-(4-hydroxyphenyl)-2-oxopropanoate + L-glutamine [Rattus norvegicus]; 4 separate isozymes, cytoplasmic and mitochondrial, in kidney and liver, trimethylpyruvate and D and L-alpha-keto-beta-methylvalerate are no amino acceptors, L-gamma-glutamyldimethylamide is no substrate [Rattus norvegicus]; O-carbamoyl-L-serine + glyoxylate <=> O-carbamoyl-(3-hydroxy-2-oxo-propanoate) + glycine [Rattus norvegicus]; S-carbamoyl-L-cysteine + glyoxylate <=> S-carbamoyl-3-mercapto-2-oxo-propanoate + glycine [Rattus norvegicus]; S-methyl-L-cysteine + glyoxylate <=> 3-methylsulfanyl-2-oxopropanoate + glycine [Rattus norvegicus]; S-methyl-L-cysteine + phenylpyruvate <=> 3-methylsulfanyl-2-oxopropanoate + L-phenylalanine [Rattus norvegicus]
Cofactors: pyridoxal 5'-phosphate [Rattus norvegicus]
KM: 0.1 mM for 2-Oxoglutaramate (pH 8.5, 37°C, L-phenylalanine as amino group donor) [Rattus norvegicus]; 0.58 mM for L-phenylalanine (pH 8.5, 37°C) [Rattus norvegicus]; 0.92 mM for alpha-keto-gamma-methiolbutyrate (pH 8.5, 37°C, L-phenylalanine as amino group donor) [Rattus norvegicus]; 1.4 mM for L-glutamine (pH 8.5, 37°C, phenylpyruvate) [Rattus norvegicus]; 4.2 mM for L-methionine (pH 8.5, 37°C, phenylpyruvate) [Rattus norvegicus]; 4.4 mM for L-ethionine (pH 8.5, 37°C, phenylpyruvate) [Rattus norvegicus]; 4.8 mM for glyoxylate (pH 8.5, 37°C) [Rattus norvegicus]; 7.8 mM for alpha-keto-n-valerate (pH 8.5, 37°C, L-phenylalanine as amino group donor) [Rattus norvegicus]; 8.7 mM for alpha-keto-n-caproate (pH 8.5, 37°C, L-phenylalanine as amino group donor) [Rattus norvegicus]; 18 mM for alpha-Ketobutyrate (pH 8.5, 37°C) [Rattus norvegicus]; 27 mM for pyruvate (pH 8.5, 37°C) [Rattus norvegicus]
Specific activity: 3.68 µmol/min/mg (cytoplasmic isozyme) [Rattus norvegicus]
Localisation: cytoplasm [Rattus norvegicus]
Source tissue: brain [Rattus norvegicus]; cardiac muscle [Rattus norvegicus]; kidney [Rattus norvegicus]; liver [Rattus norvegicus]; no glutamine transaminase activity in skeletal muscle, testis, spleen, pancreas, lung and intestine [Rattus norvegicus]
Subunits: dimer (2 * 55000, liver enzyme) [Rattus norvegicus]
Molecular weight: 55000 Da (2 * 55000, liver enzyme) [Rattus norvegicus]; 110000 Da (kidney enzyme, gel filtration) [Rattus norvegicus]
Thermal stability: 60 °C (liver glutaminase transaminase L is unstable at 60°C in absence of an added alpha-keto-acid, kidney glutamine transaminase L is stable) [Rattus norvegicus]

Van Leuven, F. Highly purified glutamine transaminase from rat brain. Physical and kinetic properties (1975), Eur. J. Biochem., 58, 153-158.
Organisms: Rattus norvegicus
Natural substrates and products: L-glutamine + phenylpyruvate <=> 2-oxoglutaramate + L-phenylalanine
Substrates and products: L-glutamine + 2-oxoglutarate <=> 2-oxoglutaramate + L-glutamate; L-glutamine + glyoxylate <=> 2-oxoglutaramate + glycine; L-glutamine + oxaloacetate <=> 2-oxoglutaramate + L-aspartate; L-glutamine + pyruvate <=> 2-oxoglutaramate + L-alanine; no transamination detected with glutamate, aspartate, asparagine, glycine, alanine, 4-aminobutyrate or cysteine as substrate
Cofactors: pyridoxal 5'-phosphate
Inhibitors (-): hydroxylamine (36 mM, 87% inhibition); Isonicotinic acid hydrazide (5 mM, 80% inhibition); p-chloromercuribenzoate (0.2 mM, 92% inhibition)
KM: 0.6 mM for L-glutamine (pH 9.0, 37.5°C); 1.5 mM for glyoxylate (pH 9.0, 37.5°C)
Specific activity: 2.65 µmol/min/mg (brain enzyme)
Source tissue: brain
Subunits: dimer (2 * 50000, SDS-PAGE)
Molecular weight: 50000 Da (2 * 50000, SDS-PAGE); 98000 Da (gel filtration)
pH optimum: 9-9.2
pH range: 8.2-10 (about half-maximal activity at pH 8.2 and 10.0)
Thermal stability: 60 °C (stable in presence of pyruvate, 90% activity recovered after 30 min, all activity is lost after 15 min in absence of 2-oxoacids)
Stability: 2-oxo acids protect against heat denaturation; rather unstable in concentrated ammonium sulfate solution

Van Leuven, F. Glutamine transaminase from brain tissue. Further studies on kinetic properties and specificity of the enzyme (1976), Eur. J. Biochem., 65, 271-274.
Organisms: Rattus norvegicus
Natural substrates and products: L-glutamine + phenylpyruvate <=> 2-oxoglutaramate + L-phenylalanine
Substrates and products: DL-methionine-SR-sulfoximine + phenylpyruvate <=> 4-methylsulfanyl-2-oxobutanoate-SR-sulfoximine + L-phenylalanine; L-5-N-hydroxyglutamine + phenylpyruvate <=> 4-(N-hydroxycarbamoyl)-2-oxobutanoate + L-phenylalanine; L-5-N-methylglutamine + glyoxylate <=> 4-(N-methylcarbamoyl)-2-oxobutanoate + glycine; L-5-N-methylglutamine + phenylpyruvate <=> 4-(N-methylcarbamoyl)-2-oxobutanoate + L-phenylalanine; L-asparagine + phenylpyruvate <=> 2-oxosuccinamate + L-phenylalanine; L-cysteine + phenylpyruvate <=> 3-mercapto-2-oxopropanoate + L-phenylalanine; L-ethionine + glyoxylate <=> 4-ethylsulfanyl-2-oxobutanoate + glycine; L-ethionine + phenylpyruvate <=> 4-ethylsulfanyl-2-oxobutanoate + L-phenylalanine; L-glutamate-5-ethylester + phenylpyruvate <=> 2-oxoglutarate-5-ethylester + L-phenylalanine; L-glutamate-5-methylester + phenylpyruvate <=> 2-oxoglutarate-5-methylester + L-phenylalanine; L-glutamine + 2-oxo-4-methiolbutyrate <=> 2-oxoglutaramate + L-methionine; L-glutamine + 2-oxo-4-methyl valerate <=> 2-oxoglutaramate + L-4-methyl-norvaline; L-glutamine + 2-oxobutyrate <=> 2-oxoglutaramate + 2-aminobutanoate; L-glutamine + 2-oxoglutarate <=> 2-oxoglutaramate + L-glutamate; L-glutamine + 2-oxoisovalerate <=> 2-oxoglutaramate + L-valine; L-glutamine + 2-oxovalerate <=> 2-oxoglutaramate + L-norvaline; L-glutamine + 3-bromopyruvate <=> 2-oxoglutaramate + 2-amino-3-bromopropionic acid; L-glutamine + 3-hydroxypyruvate <=> 2-oxoglutaramate + L-serine; L-glutamine + 3-indolepyruvate <=> 2-oxoglutaramate + L-tryptophan; L-glutamine + 3-methyl-2-oxo-pentanoate <=> 2-oxoglutaramate + L-3-methyl-norvaline; L-glutamine + 4-methylsulfanyl-2-oxobutanoate <=> 2-oxoglutaramate + L-methionine; L-glutamine + glyoxylate <=> 2-oxoglutaramate + glycine; L-glutamine + oxaloacetate <=> 2-oxoglutaramate + L-aspartate; L-glutamine + p-hydroxyphenylpyruvate <=> 2-oxoglutaramate + L-tyrosine; L-glutamine + pyruvate <=> 2-oxoglutaramate + L-alanine; L-histidine + glyoxylate <=> 3-(1H-imidazol-4-yl)-2-oxopropanoate + glycine; L-methionine + glyoxylate <=> 4-methylsulfanyl-2-oxobutanoate + glycine; L-methionine + phenylpyruvate <=> 4-methylsulfanyl-2-oxobutanoate + L-phenylalanine; L-methionine-SR-sulfoxide + phenylpyruvate <=> 4-methylsulfinyl-2-oxobutanoate + L-phenylalanine; L-phenylalanine + glyoxylate <=> phenylpyruvate + glycine; L-tyrosine + glyoxylate <=> 3(4-hydroxyphenyl)-2-oxopropanoate + glycine; not active with L-glutamate, L-aspartate, L-cysteine, glycine, L-alanine, L-serine, L-proline, L-hydroxyproline, L-valine, L-leucine, L-isoleucine, L-threonine, L-lysine and 4-aminobutyrate; S-methyl-L-cysteine + phenylpyruvate <=> 3-methylsulfanyl-2-oxopropanoate + L-phenylalanine
KM: 0.023 mM for phenylpyruvate (pH 7.0, 30°C, L-glutamine as amino group donor); 0.092 mM for L-phenylalanine (pH 7.0, 30°C); 0.25 mM for 2-oxo-4-methiolbutyrate (pH 7.0, 30°C, L-glutamine as amino group donor); 0.61 mM for 3-Mercaptopyruvate (pH 7.0, 30°C, L-glutamine as amino group donor); 0.63 mM for L-glutamine (pH 7.0, 30°C); 1.46 mM for glyoxalate (pH 7.0, 30°C, L-glutamine as amino group donor); 1.96 mM for L-methionine (pH 7.0, 30°C); 2.15 mM for L-methionine(SR)sulfoxide (pH 7.0, 30°C); 2.53 mM for L-ethionine (pH 7.0, 30°C); 2.85 mM for L-S-methylcysteine (pH 7.0, 30°C); 6.76 mM for 2-oxovalerate (pH 7.0, 30°C, L-glutamine as amino group donor); 6.91 mM for L-5-N-Methylglutamine (pH 7.0, 30°C); 9.19 mM for 2-oxobutyrate (pH 7.0, 30°C, L-glutamine as amino group donor); 13.5 mM for pyruvate (pH 7.0, 30°C, L-glutamine as amino group donor); 16.5 mM for L-glutamate-5-methylester (pH 7.0, 30°C); 20.5 mM for 2-Oxoglutaramate (pH 7.0, 30°C, L-phenylalanine as amino group donor); 96 mM for L-glutamate-5-ethylester (pH 7.0, 30°C)
Source tissue: brain

Noguchi, T.; Okuno, E.; Kido, R. Identity of rat kidney histidine-pyruvate aminotransferase with glutamine-oxo acid aminotransferase (1977), Biochem. J., 161, 177-179.
Organisms: Rattus norvegicus, Rattus norvegicus Donryu
Inhibitors (-): glutamine (competitive inhibition of the histidine-pyruvate aminotransferase activity) [Rattus norvegicus]; hydroxylamine [Rattus norvegicus]; Isonicotinic acid hydrazide [Rattus norvegicus]; Semicarbazide [Rattus norvegicus]
Specific activity: 0.36 µmol/min/mg (histidine-pyruvate activity) [Rattus norvegicus]; 3.3 µmol/min/mg (glutamine-phenylpyruvate activity) [Rattus norvegicus]
Source tissue: brain [Rattus norvegicus]; heart [Rattus norvegicus]; kidney [Rattus norvegicus]; liver [Rattus norvegicus]
pI: 5.2 (pH 9.0, 37°C, isoelectric focusing) [Rattus norvegicus]

Cooper, A.J.L. Purification of soluble and mitochondrial glutamine transaminase K from rat kidney. Use of a sensitive assay involving transamination between L-phenylalanine and alpha-keto-gamma-methiolbutyrate (1978), Anal. Biochem., 89, 451-460.
Organisms: Rattus norvegicus, Rattus norvegicus Wistar
Natural substrates and products: L-glutamine + phenylpyruvate <=> 2-oxoglutaramate + L-phenylalanine [Rattus norvegicus, Rattus norvegicus Wistar]
Substrates and products: L-phenylalanine + 4-(methylsulfanyl)-2-oxobutanoate <=> phenylpyruvate + L-methionine [Rattus norvegicus, Rattus norvegicus Wistar]; identical with histidine-pyruvate transaminase II and phenylalanine-alpha-keto-gamma-methiolbutyrate transaminase [Rattus norvegicus, Rattus norvegicus Wistar]
Cofactors: pyridoxal 5'-phosphate [Rattus norvegicus]
Specific activity: 2.65 µmol/min/mg (mitochondrial isozyme) [Rattus norvegicus]; 6.48 µmol/min/mg (cytoplasmic isozyme) [Rattus norvegicus]
Localisation: cytoplasm [Rattus norvegicus]; mitochondrion [Rattus norvegicus]
Source tissue: brain [Rattus norvegicus]; heart [Rattus norvegicus]; kidney (K-form) [Rattus norvegicus]; liver (L-form) [Rattus norvegicus]
Subunits: dimer (2 * 48000, SDS-PAGE) [Rattus norvegicus]
Molecular weight: 48000 Da (2 * 48000, SDS-PAGE) [Rattus norvegicus]; 100000 Da (gel filtration) [Rattus norvegicus]
Storage: 4°C, both isozymes stored in 200 mM potassium phosphate buffer, pH 7.2, 20% glycerol and 5 mM 2-mercaptoethanol, stable for at least 2 months [Rattus norvegicus]

Cooper, A.J.L.; Meister, A. Glutamine transaminase K from rat kidney (1985), Methods Enzymol., 113, 344-349.
Organisms: Rattus norvegicus, Rattus norvegicus Wistar
Natural substrates and products: L-glutamine + phenylpyruvate <=> 2-oxoglutaramate + L-phenylalanine [Rattus norvegicus, Rattus norvegicus Wistar]
Substrates and products: L-glutamine + glyoxylate <=> 2-oxoglutaramate + glycine [Rattus norvegicus, Rattus norvegicus Wistar]; L-glutamine + pyruvate <=> 2-oxoglutaramate + L-alanine [Rattus norvegicus, Rattus norvegicus Wistar]; L-phenylalanine + 4-(methylsulfanyl)-2-oxobutanoate <=> phenylpyruvate + L-methionine [Rattus norvegicus, Rattus norvegicus Wistar]
Specific activity: 2.65 µmol/min/mg (mitochondrial isozyme) [Rattus norvegicus]; 6.48 µmol/min/mg (cytoplasmic isozyme) [Rattus norvegicus]
Localisation: cytoplasm [Rattus norvegicus]; mitochondrion [Rattus norvegicus]
Source tissue: brain [Rattus norvegicus]; kidney [Rattus norvegicus]; liver [Rattus norvegicus]

Ricci, G.; Nardini, M.; Federici, G.; Cavallini, D. The transamination of L-cystathionine, L-cystine and related compounds by a bovine kidney transaminase (1986), Eur. J. Biochem., 157, 57-63.
Organisms: Bos taurus
Substrates and products: (-)allocystathionine + phenylpyruvate <=> ? + L-phenylalanine; DL-2,6-diaminoheptanedioate + phenylpyruvate <=> 2-amino-6-oxoheptanedioate + L-phenylalanine; DL-homoserine + phenylpyruvate <=> 4-hydroxy-2-oxobutanoate + phenylalanine; DL-penicillamine + phenylpyruvate <=> 3-methyl-3-mercapto-2-oxo-butanoate + L-phenylalanine; DL-threonine + phenylpyruvate <=> 3-hydroxy-2-oxobutanoate + L-phenylalanine; L-cystathionine + phenylpyruvate <=> S-(2-oxo-2-carboxyethyl)homocysteine + L-phenylalanine; L-cysteine + phenylpyruvate <=> 3-mercapto-2-oxopropanoate + L-phenylalanine; L-cystine + phenylpyruvate <=> cystine ketimine + phenylalanine; L-glutamine + 2-oxobutyrate <=> 2-oxoglutaramate + 2-aminobutanoate; L-glutamine + 4-methylsulfanyl-2-oxobutanoate <=> 2-oxoglutaramate + L-methionine; L-glutamine + glyoxylate <=> 2-oxoglutaramate + glycine; L-glutamine + pyruvate <=> 2-oxoglutaramate + L-alanine; L-histidine + phenylpyruvate <=> 3-(1H-imidazol-4-yl)-2-oxopropanoate + L-phenylalanine; L-homocysteine + phenylpyruvate <=> 4-mercapto-2-oxobutanoate + L-phenylalanine; L-homocystine + phenylpyruvate <=> ? + L-phenylalanine; L-lanthionine + phenylpyruvate <=> 2H-1,4-thiazine-5,6-dihydro-3,5-dicarboxylic acid + L-phenylalanine; L-leucine + phenylpyruvate <=> 4-methyl-2-oxopentanoate + L-phenylalanine; L-methionine + phenylpyruvate <=> 4-methylsulfanyl-2-oxobutanoate + L-phenylalanine; L-norleucine + phenylpyruvate <=> 2-oxohexanoate + L-phenylalanine; S-aminoethyl-L-cysteine + phenylpyruvate <=> S-aminoethyl-(3-mercapto-2-oxopropanoate) + L-phenylalanine; S-aminoethyl-L-cysteine + phenylpyruvate <=> 2H-1,4-thiazine-5,6-dihydro-3-carboxylic acid + L-phenylalanine + H2O; S-aminomethyl-L-cysteine + phenylpyruvate -> 2H-1,4-thiazine-5,6-dihydro-3-carboxylic acid + L-phenylalanine
Cofactors: pyridoxal 5'-phosphate
KM: 1 mM for S-aminomethyl-L-cysteine (pH 9.0, 37°C); 1.4 mM for cystine (pH 9.0, 37°C); 1.9 mM for L-cystathionine (pH 9.0, 37°C); 1.9 mM for (-)Allocystathionine (pH 9.0, 37°C); 5 mM for L-Lanthionine (pH 9.0, 37°C)
Source tissue: kidney
Subunits: dimer (2 * 47000, SDS-PAGE)
Molecular weight: 47000 Da (2 * 47000, SDS-PAGE); 97000 Da (PAGE)
pH optimum: 10 (S-aminoethyl-L-cysteine as substrate)
Stability: repeated freeze-thawing causes irreversible inactivation
Storage: -20°C, 30 mM phosphate buffer, pH 7.0, 1 mM mercaptoethanol, 1 mM EDTA, stable for at least 1 month

Wu, G.; Thompson, J.R.; Baracos, V.E. Glutamine metabolism in skeletal muscles from the broiler chick (Gallus domesticus) and the laboratory rat (Rattus norvegicus) (1991), Biochem. J., 274, 769-774.
Organisms: Gallus gallus, Gallus gallus Hubbard, Rattus norvegicus, Rattus norvegicus Buffalo
Natural substrates and products: L-glutamine + phenylpyruvate <=> 2-oxoglutaramate + L-phenylalanine [Rattus norvegicus, Rattus norvegicus Buffalo]
Substrates and products: L-phenylalanine + 4-(methylsulfanyl)-2-oxobutanoate <=> phenylpyruvate + L-methionine [Gallus gallus, Rattus norvegicus, Gallus gallus Hubbard, Rattus norvegicus Buffalo]
Localisation: cytosol [Gallus gallus, Rattus norvegicus]; mitochondrion [Rattus norvegicus]
Source tissue: skeletal muscle [Gallus gallus, Rattus norvegicus]

Abraham, D.G.; Thomas, R.J.; Cooper, A.J. Glutamine transaminase K is not a major cysteine S-conjugate beta-lyase of rat kidney mitochondria: evidence that a high-molecular weight enzyme fulfills this role (1995), Mol. Pharmacol., 48, 855-860.
Organisms: Rattus norvegicus
Substrates and products: mitochondrial isozyme has little S-(1,2-dichlorovinyl)-L-cysteine lyase activity
Cofactors: pyridoxal 5'-phosphate
Specific activity: 4.75 µmol/min/mg (mitochondrial isozyme)
Localisation: cytosol; mitochondrion
Source tissue: kidney
Subunits: dimer (2 * 45000, SDS-PAGE)
Molecular weight: 45000 Da (2 * 45000, SDS-PAGE); 330000 Da (cytosolic isozyme with beta-elimination activity, gel filtration)

Abraham, D.G.; Cooper, A.J. Cloning and expression of a rat kidney cytosolic glutamine transaminase K that has strong sequence homology to kynurenine pyruvate aminotransferase (1996), Arch. Biochem. Biophys., 335, 311-320.
Organisms: Rattus norvegicus
Natural substrates and products: L-glutamine + phenylpyruvate <=> 2-oxoglutaramate + L-phenylalanine
Substrates and products: L-methionine + phenylpyruvate <=> 4-methylsulfanyl-2-oxobutanoate + L-phenylalanine; cysteine S-conjugate beta-lyase activity, identical with kynurenine pyruvate aminotransferase
Specific activity: 0.15 µmol/min/mg (recombinant cytosolic isozyme, expressed in COS1 cells)
Localisation: cytosol
Source tissue: kidney
Subunits: dimer (2 * 48000, SDS-PAGE); dimer (2 * 45800, amino acid sequence)
Molecular weight: 45800 Da (2 * 45800, amino acid sequence); 48000 Da (2 * 48000, SDS-PAGE); 90000 Da (cytosolic isozyme); 330000 Da (cytosolic isozyme with beta-elimination activity, gel filtration)
Cloning: cytosolic kidney isozyme cloned and sequenced, full-length clone expressed in COS1 cells

Trevisan, A.; Cristofori, P.; Fanelli, G.; Bicciato, F.; Stocco, E. Glutamine transaminase K intranephron localization in rats determined by urinary excretion after treatment with segment-specific nephrotoxicants (1998), Arch. Toxicol., 72, 531-535.
Organisms: Rattus norvegicus
Cofactors: pyridoxal 5'-phosphate
Localisation: cytosol
Source tissue: kidney; proximal tubule; urine
Molecular weight: 300000 Da (cytosolic isozyme with beta-elimination activity, gel filtration)

Commandeur, J.N.; Andreadou, I.; Rooseboom, M.; Out, M.; de Leur, L.J.; Groot, E.; Vermeulen, N.P. Bioactivation of selenocysteine Se-conjugates by a highly purified rat renal cysteine conjugate beta-lyase/glutamine transaminase K (2000), J. Pharmacol. Exp. Ther., 294, 753-761.
Organisms: Rattus norvegicus
Substrates and products: no beta-elimination with S-methyl-L-cysteine, S-ethyl-L-cysteine, S-propyl-L-cysteine, S-benzyl-L-cysteine and S-allyl-L-cysteine; products: (not stated)
Inhibitors (-): amino-oxyacetic acid; Se(4-chlorophenyl)-L-selenocysteine substrate inhibition above 0.5 mM; Se(4-methylphenyl)-L-selenocysteine substrate inhibition above 0.5 mM
Localisation: cytosol
Source tissue: kidney
Molecular weight: 90000; 300000 cytosolic isozyme with beta-elimination activity, gel filtration

Han, Q.; Fang, J.; Li, J. Kynurenine aminotransferase and glutamine transaminase K of Escherichia coli: identity with aspartate aminotransferase (2001), Biochem. J., 360, 617-623.
Organisms: Escherichia coli
Substrates and products: identical with kynurenine aminotransferase and aspartate aminotransferase
Cloning: Escherichia coli K 12 genomic DNA PCR amplified , pET22b, expressed in transformed Escherichia coli BL21(DE3)pLysS

Hosono, A.; Mizuguchi, H.; Hayashi, H.; Goto, M.; Miyahara, I.; Hirotsu, K.; Kagamiyama, H. Glutamine:phenylpyruvate aminotransferase from an extremely thermophilic bacterium, Thermus thermophilus HB8 (2003), J. Biochem., 134, 843-851.
Organisms: Thermus thermophilus, Thermus thermophilus HB8 / ATCC 27634 / DSM 579
Substrates and products: L-arginine + pyruvate <=> 5-guanidino-2-oxopentanoate + L-alanine [Thermus thermophilus]; L-asparagine + phenylpyruvate <=> 2-oxosuccinamate + L-phenylalanine [Thermus thermophilus]; L-aspartate + pyruvate <=> oxaloacetate + L-alanine [Thermus thermophilus, Thermus thermophilus HB8 / ATCC 27634 / DSM 579]; L-glutamate + phenylpyruvate <=> 2-oxoglutarate + L-phenylalanine [Thermus thermophilus]; L-glutamine + pyruvate -> 2-oxoglutaramate + L-alanine [Thermus thermophilus]; L-histidine + pyruvate -> 3-(1H-imidazol-4-yl)-2-oxopropanoate + L-alanine [Thermus thermophilus, Thermus thermophilus HB8 / ATCC 27634 / DSM 579]; L-kynurenine + pyruvate <=> 4-(2-aminophenyl)-2,4-dioxobutanoate + L-alanine [Thermus thermophilus, Thermus thermophilus HB8 / ATCC 27634 / DSM 579]; L-leucine + phenylpyruvate <=> 4-methyl-2-oxopentanoate + L-phenylalanine [Thermus thermophilus]; L-methionine + phenylpyruvate <=> 4-methylsulfanyl-2-oxobutanoate + L-phenylalanine [Thermus thermophilus, Thermus thermophilus HB8 / ATCC 27634 / DSM 579]; L-phenylalanine + 2-oxoglutarate -> ? [Thermus thermophilus]; L-phenylalanine + 4-hydroxyphenylpyruvate <=> phenylpyruvate + L-tyrosine [Thermus thermophilus]; L-phenylalanine + 4-methylsulfanyl-2-oxobutanoate <=> phenylpyruvate + L-methionine [Thermus thermophilus]; L-phenylalanine + indolepyruvate <=> phenylpyruvate + L-tryptophan [Thermus thermophilus]; L-phenylalanine + pyruvate <=> phenylpyruvate + L-alanine [Thermus thermophilus, Thermus thermophilus HB8 / ATCC 27634 / DSM 579]; L-serine + pyruvate <=> 3-hydroxy-2-oxopropanoate + L-alanine [Thermus thermophilus]; L-threonine + pyruvate <=> 3-hydroxy-2-oxobutanoate + L-alanine [Thermus thermophilus]; L-tryptophan + pyruvate <=> indolepyruvate + L-alanine [Thermus thermophilus]; L-tyrosine + 2-oxoglutaramate <=> 3-(4-hydroxyphenyl)-2-oxopropanoate + L-glutamine [Thermus thermophilus]; phenylpyruvate + L-alanine <=> L-phenylalanine + pyruvate [Thermus thermophilus]
KM: 0.06 mM for pyruvate (pH 8.0, 25°C) [Thermus thermophilus]; 0.13 mM for phenylpyruvate (pH 8.0, 25°C) [Thermus thermophilus]; 0.14 mM for 4-hydroxyphenylpyruvate (pH 8.0, 25°C) [Thermus thermophilus]; 0.16 mM for Indolepyruvate (pH 8.0, 25°C) [Thermus thermophilus]; 0.76 mM for L-phenylalanine (pH 8.0, 25°C) [Thermus thermophilus]; 0.82 mM for L-tyrosine (pH 8.0, 25°C) [Thermus thermophilus]; 1 mM for L-asparagine (pH 8.0, 25°C) [Thermus thermophilus]; 3.2 mM for L-methionine (pH 8.0, 25°C) [Thermus thermophilus]; 3.2 mM for L-kynurenine (pH 8.0, 25°C) [Thermus thermophilus]; 3.5 mM for L-glutamine (pH 8.0, 25°C) [Thermus thermophilus]; 6 mM for L-tryptophan (pH 8.0, 25°C) [Thermus thermophilus]; 18 mM for L-histidine (pH 8.0, 25°C) [Thermus thermophilus]; 19 mM for L-aspartate (pH 8.0, 25°C) [Thermus thermophilus]; 21 mM for L-glutamate (pH 8.0, 25°C) [Thermus thermophilus]; 25 mM for 2-oxoglutarate (pH 8.0, 25°C) [Thermus thermophilus]; 37 mM for L-serine (pH 8.0, 25°C) [Thermus thermophilus]; 39 mM for 2-oxoglutarate (pH 8.0, 25°C) [Thermus thermophilus]; 55 mM for L-threonine (pH 8.0, 25°C) [Thermus thermophilus]; 63 mM for L-alanine (pH 8.0, 25°C) [Thermus thermophilus]; 130 mM for L-arginine (pH 8.0, 25°C) [Thermus thermophilus]; 180 mM for L-leucine (pH 8.0, 25°C) [Thermus thermophilus]
kcat: 0.013 s-1 for L-threonine (pH 8.0, 25°C) [Thermus thermophilus]; 0.016 s-1 for L-aspartate (pH 8.0, 25°C) [Thermus thermophilus]; 0.03 s-1 for L-glutamate (pH 8.0, 25°C) [Thermus thermophilus]; 0.12 s-1 for L-arginine (pH 8.0, 25°C) [Thermus thermophilus]; 0.13 s-1 for L-asparagine (pH 8.0, 25°C) [Thermus thermophilus]; 0.18 s-1 for L-alanine (pH 8.0, 25°C) [Thermus thermophilus]; 1.2 s-1 for L-serine (pH 8.0, 25°C) [Thermus thermophilus]; 1.3 s-1 for L-histidine (pH 8.0, 25°C) [Thermus thermophilus]; 1.5 s-1 for L-leucine (pH 8.0, 25°C) [Thermus thermophilus]; 3.1 s-1 for 2-oxoglutarate (pH 8.0, 25°C) [Thermus thermophilus]; 15 s-1 for pyruvate (pH 8.0, 25°C) [Thermus thermophilus]; 130 s-1 for phenylpyruvate (pH 8.0, 25°C) [Thermus thermophilus]; 480 s-1 for Indolepyruvate (pH 8.0, 25°C) [Thermus thermophilus]; 590 s-1 for L-phenylalanine (pH 8.0, 25°C) [Thermus thermophilus]; 620 s-1 for 4-hydroxyphenylpyruvate (pH 8.0, 25°C) [Thermus thermophilus]; 620 s-1 for 4-methylsulfanyl-2-oxobutanoate (pH 8.0, 25°C) [Thermus thermophilus]; 830 s-1 for L-glutamine (pH 8.0, 25°C) [Thermus thermophilus]; 970 s-1 for L-tyrosine (pH 8.0, 25°C) [Thermus thermophilus]; 990 s-1 for L-tryptophan (pH 8.0, 25°C) [Thermus thermophilus]; 1100 s-1 for L-kynurenine (pH 8.0, 25°C) [Thermus thermophilus]; 1200 s-1 for L-methionine (pH 8.0, 25°C) [Thermus thermophilus]
Subunits: dimer (2 * 42271, calculated, 2 * 42000, SDS-PAGE, N-terminal amino acid sequence) [Thermus thermophilus]
Molecular weight: 42000 Da (2 * 42271, calculated, 2 * 42000, SDS-PAGE, N-terminal amino acid sequence) [Thermus thermophilus]; 42271 Da (2 * 42271, calculated, 2 * 42000, SDS-PAGE, N-terminal amino acid sequence) [Thermus thermophilus]; 82000 Da (gel filtration) [Thermus thermophilus]

Enzyme: EC 2.6.1.64: glutamine-phenylpyruvate transaminase.
Class: Transferases > Transferring nitrogenous groups > Transaminases
Synonyms: cysteine conjugate beta-lyase/glutamine transaminase K, EC 2.6.1.14, EC 2.6.1.15, EC 2.6.1.7, glutamine transaminase K, glutamine transaminase L, glutamine-phenylpyruvate aminotransferase, GTK, histidine pyruvate aminotransferase isoenzyme 2, KAT/GTK, kynurenine aminotransferase/glutamine transaminase K
BRENDA pathways: histidine metabolism; methionine metabolism; phenylalanine metabolism; serine metabolism; tryptophan metabolism
KEGG pathways: Alanine, aspartate and glutamate metabolism; Biosynthesis of secondary metabolites; Glycine, serine and threonine metabolism; Phenylalanine metabolism; Phenylalanine, tyrosine and tryptophan biosynthesis; Tropane, piperidine and pyridine alkaloid biosynthesis
MetaCyc pathways: L-histidine degradation V; L-homophenylalanine biosynthesis; L-methionine degradation III; L-phenylalanine biosynthesis I; L-phenylalanine biosynthesis III (cytosolic, plants); L-phenylalanine degradation II (anaerobic); L-phenylalanine degradation III; L-phenylalanine degradation IV (mammalian, via side chain); L-phenylalanine degradation VI (reductive Stickland reaction); L-serine biosynthesis II; L-tryptophan degradation VIII (to tryptophol); S-methyl-5-thio-alpha-D-ribose 1-phosphate degradation I; indole-3-acetate biosynthesis I; indolmycin biosynthesis; terrequinone A biosynthesis; tropane alkaloids biosynthesis
Makar 1994, Protein: chicken [Gallus gallus]; human [Homo sapiens]; mouse [Mus musculus]
Makar 1994, Names used: glutamine transaminase K [Gallus gallus, Rattus norvegicus]
Malherbe 1995, Names used: EC 2.6.1.14 (maybe identical); EC 2.6.1.7 (maybe identical); KAT/GTK; kynurenine aminotransferase/glutamine transaminase K
Mosca 2003, Names used: EC 2.6.1.15 (identical with); GTK; KAT/GTK; kynurenine aminotransferase/glutamine transaminase K
Cooper 1974, Protein: Sprague-Dawley [Rattus norvegicus, Rattus norvegicus Sprague-Dawley]
Cooper 1974, Names used: glutamine transaminase K [Rattus norvegicus]; glutamine transaminase L [Rattus norvegicus]
Noguchi 1977, Protein: Donryu strain [Rattus norvegicus, Rattus norvegicus Donryu]
Noguchi 1977, Names used: histidine pyruvate aminotransferase isoenzyme 2 [Rattus norvegicus]
Cooper 1978, Protein: Wistar [Rattus norvegicus, Rattus norvegicus Wistar]
Cooper 1978, Names used: glutamine transaminase K [Rattus norvegicus]; glutamine transaminase L [Rattus norvegicus]
Cooper 1985, Protein: Wistar [Rattus norvegicus, Rattus norvegicus Wistar]
Cooper 1985, Names used: glutamine transaminase K [Rattus norvegicus]; glutamine transaminase L [Rattus norvegicus]
Ricci 1986, Protein: bovine
Ricci 1986, Names used: EC 2.6.1.15 (identical with)
Wu 1991, Protein: chicken; broiler chick, Hubbard strain [Gallus gallus]; broiler chick, Hubbard strain [Gallus gallus Hubbard]; Sprague-Dawley, Buffalo strain [Rattus norvegicus, Rattus norvegicus Buffalo]
Abraham 1996, Names used: glutamine transaminase K
Trevisan 1998, Protein: Wistar albino
Trevisan 1998, Names used: glutamine transaminase K; GTK
Commandeur 2000, Names used: cysteine conjugate beta-lyase/glutamine transaminase K
Han 2001, Names used: glutamine transaminase K
Hosono 2003, Protein: expression in Escherichia coli [Thermus thermophilus, Thermus thermophilus HB8 / ATCC 27634 / DSM 579]